S-adenosyl-L-methionine biosynthesis in Nitratidesulfovibrio vulgaris (strain DP4) (Desulfovibrio vulgaris)

Class: Amino-acid biosynthesis

Sub-pathway: S-adenosyl-L-methionine from L-methionine
Step 1 of 1: S-adenosylmethionine synthase, gene metK (Dvul_0786), UniProt A1VBJ1, EC 2.5.1.6
  L-methionine + ATP + H2O = S-adenosyl-L-methionine + phosphate + diphosphate [RHEA:21080]
  Cofactors: Mg(2+), K(+)
  Location: Cytoplasm
  Evidence for the pathway: by sequence model
